Pathway figure: The mTOR pathway and the potential intersection with LMP2A-activated PI3-kinase/Akt signaling
Paper: Modulation of the Cell Growth Regulator mTOR by Epstein-Barr Virus-Encoded LMP2A. Cary A. Moody, et al. J Virol. 2005 May;79(9):5499-5506. PMC1082717, FIG. 1
Automatic matches of the figure's words to Homo sapiens gene names (unchecked): MTOR, EIF4E, CCND1, MYC, ODC1, HIF1A

Caption: Schematic of the mTOR pathway and the potential intersection with LMP2A-activated PI3-kinase/Akt signaling. Activation of mTOR by PI3-kinase/Akt regulates translation through two independent downstream effectors, S6K and eIF4E. mTOR phosphorylates and inactivates 4E-BP1, the repressor of cap-binding protein eIF4E, resulting in dissociation of eIF4E and increased translation initiation. mTOR phosphorylates and activates S6K, promoting ribosome biogenesis. S6K and eIF4E function independently to promote cell cycle progression and cell growth. Points at which rapamycin, wortmannin, or LY294002 inhibit the pathway are indicated. S6K, p70 S6K; ODC1, ornithine decarboxylase; HIF1α, hypoxia-inducible factor 1 alpha.
